A compound

Properties
- Formula: C7H14N2O2S
- Exact mass: 190.0776
- Mol weight: 190.27

Classification
- Endocrine disrupting compounds > Pesticides and herbicides > Carbamate pesticides
- Pesticides > Pesticides > Insecticides > Carbamate insecticides

The compound described above: Aldicarb
KEGG compound C11015

Cross-references
- CAS: 116-06-3
- PubChem: 13198
- NIKKAJI: J2.901G
